Organism: Mus musculus

Ligands in cell-cell communication lists:
- Tph1 (Tryptophan 5-hydroxylase 1): listed by Cain 2020, LIANA mouse consensus, NicheNet v1, OmniPath ligrecextra; stimulation; PMID 32196115, 10953292
- 5-HT-DOPA (made or released through Ddc): listed by CellChatDB v2; SerotoninDopamin signalling; non-protein signaling
- 5HT (made or released through Tph1+Tph2+Ddc+Slc18a1+Slc18a2): listed by NeuronChatDB; Neurotransmitter
- Agt (Angiotensinogen): listed by NicheNet v1; predicted
- Anxa1 (Annexin A1): listed by NicheNet v1; predicted
- App (Amyloid-beta precursor protein): listed by NicheNet v1; predicted
- Avp (Vasopressin-neurophysin 2-copeptin): listed by NicheNet v1; predicted
- Cck (Cholecystokinin): listed by NicheNet v1; predicted
- Edn1 (Endothelin-1): listed by NicheNet v1; predicted
- Edn2 (Endothelin-2): listed by NicheNet v1; predicted
- Edn3 (Endothelin-3): listed by NicheNet v1; predicted
- F2 (Prothrombin): listed by NicheNet v1; predicted
- Gast (Gastrin): listed by NicheNet v1; predicted
- Gcg (Pro-glucagon): listed by NicheNet v1; predicted
- Ghrl (Appetite-regulating hormone): listed by NicheNet v1; predicted
- Gnrh1 (Progonadoliberin-1): listed by NicheNet v1; predicted
- Grp (Gastrin-releasing peptide): listed by NicheNet v1; predicted
- Hcrt (Hypocretin neuropeptide precursor): listed by NicheNet v1; predicted
- Kiss1 (Metastasis-suppressor KiSS-1): listed by NicheNet v1; predicted
- Kng1 (Kininogen-1): listed by NicheNet v1; predicted
- Nmb (Neuromedin-B): listed by NicheNet v1; predicted
- Nms (Neuromedin-S): listed by NicheNet v1; predicted
- Nmu (Neuromedin-U): listed by NicheNet v1; predicted
- Npff (Pro-FMRFamide-related neuropeptide FF): listed by NicheNet v1; predicted
- Nps (Neuropeptide S): listed by NicheNet v1; predicted
- Nts (Neurotensin/neuromedin N): listed by NicheNet v1; predicted
- Oxt (Oxytocin-neurophysin 1): listed by NicheNet v1; predicted
- Pmch (Pro-MCH): listed by NicheNet v1; predicted
- Prok1 (Prokineticin-1): listed by NicheNet v1; predicted
- Prok2 (Prokineticin-2): listed by NicheNet v1; predicted
- Qrfp (Orexigenic neuropeptide QRFP): listed by NicheNet v1; predicted
- Saa1 (Serum amyloid A-1 protein): listed by NicheNet v1; predicted
- Serotonin: listed by MEBOCOST; metabolite receptor; PMID 20581837, 34618686
- Tac1 (Protachykinin-1): listed by NicheNet v1; predicted
- Tac2: listed by NicheNet v1; predicted
- Tph1+Slc18a1: listed by CellChatDB v2; 5-HT signalling; non-protein signaling; PMID 23328530
- Tph1+Slc18a2: listed by CellChatDB v2; 5-HT signalling; non-protein signaling; PMID 23328530
- Tph1+Slc6a4: listed by CellChatDB v2; 5-HT signalling; non-protein signaling; PMID 23328530
- Tph2+Slc18a1: listed by CellChatDB v2; 5-HT signalling; non-protein signaling; PMID 23328530
- Tph2+Slc18a2: listed by CellChatDB v2; 5-HT signalling; non-protein signaling; PMID 23328530
- Tph2+Slc6a4: listed by CellChatDB v2; 5-HT signalling; non-protein signaling; PMID 23328530
- Trh (Pro-thyrotropin-releasing hormone): listed by NicheNet v1; predicted
- Uts2 (Urotensin-2): listed by NicheNet v1; predicted
- Uts2b (Urotensin-2B): listed by NicheNet v1; predicted
- Xcl1 (Lymphotactin): listed by NicheNet v1; predicted

Receptor: Htr2b
Protein name: 5-hydroxytryptamine receptor 2B